c-di-GMP phosphodiesterase
KEGG ortholog K21024
Symbol: bifA
EC: 3.1.4.52

[Pathways]
Biofilm formation - Pseudomonas aeruginosa (map02025)

[Functional classification]
Enzymes > 3. Hydrolases > 3.1  Acting on ester bonds > 3.1.4  Phosphoric-diester hydrolases > 3.1.4.52  cyclic-guanylate-specific phosphodiesterase

[Genes in model organisms]
Pseudomonas aeruginosa PAO1: bifA

[Cross-references]
COG: COG2199 COG2200
GO: 0071111

[References]
Kuchma SL et al. BifA, a cyclic-Di-GMP phosphodiesterase, inversely regulates biofilm formation and swarming motility by Pseudomonas aeruginosa PA14. J Bacteriol 189:8165-78 (2007) PMID:17586641
